Transport systems of one family in the Transporter Classification Database (Auxiliary transport proteins).

Protein: HAP1 (P54257) - Huntingtin-associated protein 1 - Homo sapiens (Human)

Together, these records describe Family 8.A.266 (TC 8.A.266).